EC 3.4.22.70: sortase A (BRENDA) (part 3 of 4)
Reaction: The enzyme catalyses a cell wall sorting reaction in which a surface protein with a sorting signal containing a LPXTG motif is cleaved between the Thr and Gly residue. The resulting threonine carboxyl end of the protein is covalently attached to a pentaglycine cross-bridge of peptidoglycan.

Suree, N.; Yi, S.W.; Thieu, W.; Marohn, M.; Damoiseaux, R.; Chan, A.; Jung, M.E.; Clubb, R.T. Discovery and structure-activity relationship analysis of Staphylococcus aureus sortase A inhibitors (2009), Bioorg. Med. Chem., 17, 7174-7185.
Organisms: Staphylococcus aureus
IC50: 0.05 mM for 2-(3-bromophenyl)-4,5-dichloropyridazin-3(2H)-one (IC50 above 0.05 mM, in 20 mM HEPES, 5 mM CaCl2, 0.05% (v/v) Tween-20, pH 7.5, at 25°C); 0.05 mM for 5-chloro-2-(3,5-dichlorophenyl)-4-methoxypyridazin-3(2H)-one (IC50 above 0.05 mM, in 20 mM HEPES, 5 mM CaCl2, 0.05% (v/v) Tween-20, pH 7.5, at 25°C); 0.05 mM for 5-chloro-2-(3-fluorophenyl)-4-methoxypyridazin-3(2H)-one (IC50 above 0.05 mM, in 20 mM HEPES, 5 mM CaCl2, 0.05% (v/v) Tween-20, pH 7.5, at 25°C); 0.05 mM for 5-chloro-4-methoxy-2-(3-methylphenyl)pyridazin-3(2H)-one (IC50 above 0.05 mM, in 20 mM HEPES, 5 mM CaCl2, 0.05% (v/v) Tween-20, pH 7.5, at 25°C); 0.05 mM for 5-chloro-4-methoxy-2-phenylpyridazin-3(2H)-one (IC50 above 0.05 mM, in 20 mM HEPES, 5 mM CaCl2, 0.05% (v/v) Tween-20, pH 7.5, at 25°C); 0.05 mM for 5-chloro-2-cyclohexyl-4-methoxypyridazin-3(2H)-one (IC50 above 0.05 mM, in 20 mM HEPES, 5 mM CaCl2, 0.05% (v/v) Tween-20, pH 7.5, at 25°C); 0.05 mM for 5-chloro-4-ethoxy-2-(3-fluorophenyl)pyridazin-3(2H)-one (IC50 above 0.05 mM, in 20 mM HEPES, 5 mM CaCl2, 0.05% (v/v) Tween-20, pH 7.5, at 25°C); 0.05 mM for 5-chloro-4-ethoxy-2-(3-methylphenyl)pyridazin-3(2H)-one (IC50 above 0.05 mM, in 20 mM HEPES, 5 mM CaCl2, 0.05% (v/v) Tween-20, pH 7.5, at 25°C); 0.05 mM for 2-(3-bromophenyl)-4-(ethylsulfanyl)-5-sulfanylpyridazin-3(2H)-one (IC50 above 0.05 mM, in 20 mM HEPES, 5 mM CaCl2, 0.05% (v/v) Tween-20, pH 7.5, at 25°C); 0.05 mM for 4-chloro-5-(methylsulfanyl)-2-phenylpyridazin-3(2H)-one (IC50 above 0.05 mM, in 20 mM HEPES, 5 mM CaCl2, 0.05% (v/v) Tween-20, pH 7.5, at 25°C); 0.05 mM for 5-chloro-4-ethoxy-2-(4-nitrophenyl)pyridazin-3(2H)-one (IC50 above 0.05 mM, in 20 mM HEPES, 5 mM CaCl2, 0.05% (v/v) Tween-20, pH 7.5, at 25°C); 0.05 mM for 5-chloro-2-cyclohexyl-4-ethoxypyridazin-3(2H)-one (IC50 above 0.05 mM, in 20 mM HEPES, 5 mM CaCl2, 0.05% (v/v) Tween-20, pH 7.5, at 25°C); 0.05 mM for 4-hydroxy-5-(methylsulfanyl)-2-phenylpyridazin-3(2H)-one (IC50 above 0.05 mM, in 20 mM HEPES, 5 mM CaCl2, 0.05% (v/v) Tween-20, pH 7.5, at 25°C); 0.05 mM for 4,5-dichloro-2-(3-fluorophenyl)pyridazin-3(2H)-one (IC50 above 0.05 mM, in 20 mM HEPES, 5 mM CaCl2, 0.05% (v/v) Tween-20, pH 7.5, at 25°C); 0.05 mM for 5-chloro-2-(3,5-dichlorophenyl)-4-ethoxypyridazin-3(2H)-one (IC50 above 0.05 mM, in 20 mM HEPES, 5 mM CaCl2, 0.05% (v/v) Tween-20, pH 7.5, at 25°C); 0.05 mM for 4,5-dichloro-2-cyclohexylpyridazin-3(2H)-one (IC50 above 0.05 mM, in 20 mM HEPES, 5 mM CaCl2, 0.05% (v/v) Tween-20, pH 7.5, at 25°C); 0.05 mM for 4,5-dichloro-2-(3-methylphenyl)pyridazin-3(2H)-one (IC50 above 0.05 mM, in 20 mM HEPES, 5 mM CaCl2, 0.05% (v/v) Tween-20, pH 7.5, at 25°C); 0.05 mM for 2-ethyl-4-hydroxy-5-(methylsulfanyl)pyridazin-3(2H)-one (IC50 above 0.05 mM, in 20 mM HEPES, 5 mM CaCl2, 0.05% (v/v) Tween-20, pH 7.5, at 25°C); 0.05 mM for 2-(3-bromophenyl)-4-chloro-5-ethoxypyridazin-3(2H)-one (IC50 above 0.05 mM, in 20 mM HEPES, 5 mM CaCl2, 0.05% (v/v) Tween-20, pH 7.5, at 25°C); 0.05 mM for 2-(3-bromophenyl)-5-chloro-4-ethoxypyridazin-3(2H)-one (IC50 above 0.05 mM, in 20 mM HEPES, 5 mM CaCl2, 0.05% (v/v) Tween-20, pH 7.5, at 25°C); 0.05 mM for 2-(3-bromophenyl)-5-chloro-4-methoxypyridazin-3(2H)-one (IC50 above 0.05 mM, in 20 mM HEPES, 5 mM CaCl2, 0.05% (v/v) Tween-20, pH 7.5, at 25°C); 0.05 mM for 5-chloro-4-ethoxy-2-phenylpyridazin-3-one (IC50 above 0.05 mM, in 20 mM HEPES, 5 mM CaCl2, 0.05% (v/v) Tween-20, pH 7.5, at 25°C); 0.05 mM for 2-phenyl-4,5-dichloro-pyridazin-3-one (IC50 above 0.05 mM, in 20 mM HEPES, 5 mM CaCl2, 0.05% (v/v) Tween-20, pH 7.5, at 25°C); 0.05 mM for 2-(4-nitrophenyl)-4,5-dichloropyridazin-3-one (IC50 above 0.05 mM, in 20 mM HEPES, 5 mM CaCl2, 0.05% (v/v) Tween-20, pH 7.5, at 25°C); 0.061 mM for 4,5-dichloro-2-(3,5-dichlorophenyl)pyridazin-3(2H)-one (in 20 mM HEPES, 5 mM CaCl2, 0.05% (v/v) Tween-20, pH 7.5, at 25°C); 0.104 mM for (5Z)-3-ethyl-5-(2-nitrobenzylidene)-2-thioxo-1,3-thiazolidin-4-one (in 20 mM HEPES, 5 mM CaCl2, 0.05% (v/v) Tween-20, pH 7.5, at 25°C); 0.109 mM for (5Z)-5-(3-chlorobenzylidene)-3-ethyl-2-thioxo-1,3-thiazolidin-4-one (in 20 mM HEPES, 5 mM CaCl2, 0.05% (v/v) Tween-20, pH 7.5, at 25°C)
IC50: 0.119 mM for (5Z)-3-(2,4-dimethylphenyl)-5-(3-nitrobenzylidene)-2-thioxo-1,3-thiazolidin-4-one (in 20 mM HEPES, 5 mM CaCl2, 0.05% (v/v) Tween-20, pH 7.5, at 25°C); 0.166 mM for 2-(3,5-dichlorophenyl)-5-ethoxy-4-sulfanylpyridazin-3(2H)-one (in 20 mM HEPES, 5 mM CaCl2, 0.05% (v/v) Tween-20, pH 7.5, at 25°C); 0.186 mM for (5Z)-5-benzylidene-3-propyl-2-thioxo-1,3-thiazolidin-4-one (in 20 mM HEPES, 5 mM CaCl2, 0.05% (v/v) Tween-20, pH 7.5, at 25°C); 0.199 mM for (5Z)-5-benzylidene-3-(prop-2-en-1-yl)-2-thioxo-1,3-thiazolidin-4-one (in 20 mM HEPES, 5 mM CaCl2, 0.05% (v/v) Tween-20, pH 7.5, at 25°C); 0.219 mM for 4-chloro-5-ethoxy-2-(4-nitrophenyl)pyridazin-3(2H)-one (in 20 mM HEPES, 5 mM CaCl2, 0.05% (v/v) Tween-20, pH 7.5, at 25°C); 0.301 mM for 2-(3,5-dichlorophenyl)-4-(ethylsulfanyl)-5-sulfanylpyridazin-3(2H)-one (in 20 mM HEPES, 5 mM CaCl2, 0.05% (v/v) Tween-20, pH 7.5, at 25°C); 0.405 mM for (5Z)-5-benzylidene-3-methyl-2-thioxo-1,3-thiazolidin-4-one (in 20 mM HEPES, 5 mM CaCl2, 0.05% (v/v) Tween-20, pH 7.5, at 25°C); 0.492 mM for (5Z)-3-benzyl-5-benzylidene-2-thioxo-1,3-thiazolidin-4-one (in 20 mM HEPES, 5 mM CaCl2, 0.05% (v/v) Tween-20, pH 7.5, at 25°C); 1 mM for (5Z)-3-(3-chlorophenyl)-5-(4-methyl-3-nitrobenzylidene)-2-thioxo-1,3-thiazolidin-4-one (IC50 above 1.0 mM, in 20 mM HEPES, 5 mM CaCl2, 0.05% (v/v) Tween-20, pH 7.5, at 25°C)
Names used: SrtA

Gianfaldoni, C.; Maccari, S.; Pancotto, L.; Rossi, G.; Hilleringmann, M.; Pansegrau, W.; Sinisi, A.; Moschioni, M.; Masignani, V.; Rappuoli, R.; Del Giudice, G.; Ruggiero, P. Sortase A confers protection against Streptococcus pneumoniae in mice (2009), Infect. Immun., 77, 2957-2961.
Organisms: Streptococcus pneumoniae, Streptococcus pneumoniae D39, Streptococcus pneumoniae TIGR4
Protein: 35B-SME15 (serotype 35B) [Streptococcus pneumoniae]; (serotype 2) [Streptococcus pneumoniae D39]; (serotype 4) [Streptococcus pneumoniae TIGR4]
Function: physiological function (intraperitoneal immunization with recombinant SrtA confers to mice protection against Streptococcus pneumoniae intraperitoneal challenge) [Streptococcus pneumoniae, Streptococcus pneumoniae D39, Streptococcus pneumoniae TIGR4]
Molecular weight: 24810 Da (calculated from amino acid sequence) [Streptococcus pneumoniae, Streptococcus pneumoniae D39, Streptococcus pneumoniae TIGR4]
Cloning: expressed in Escherichia coli BL21(DE3) cells [Streptococcus pneumoniae, Streptococcus pneumoniae D39, Streptococcus pneumoniae TIGR4]
Purification: His-Trap column chromatography [Streptococcus pneumoniae, Streptococcus pneumoniae D39, Streptococcus pneumoniae TIGR4]
Names used: SrtA [Streptococcus pneumoniae, Streptococcus pneumoniae D39, Streptococcus pneumoniae TIGR4]

Guiton, P.S.; Hung, C.S.; Kline, K.A.; Roth, R.; Kau, A.L.; Hayes, E.; Heuser, J.; Dodson, K.W.; Caparon, M.G.; Hultgren, S.J. Contribution of autolysin and sortase A during Enterococcus faecalis DNA-dependent biofilm development (2009), Infect. Immun., 77, 3626-3638.
Organisms: Enterococcus faecalis
Function: malfunction (deletion of srtA affects the attachment stage and results in a deficiency in biofilm production, deletion of srtA has no effect on cell viability and cell growth)
Names used: SrtA

Wu, Z.; Guo, X.; Wang, Q.; Swarts, B.M.; Guo, Z. Sortase A-catalyzed transpeptidation of glycosylphosphatidylinositol derivatives for chemoenzymatic synthesis of GPI-anchored proteins (2010), J. Am. Chem. Soc., 132, 1567-1571.
Organisms: Staphylococcus aureus
Substrates and products: SrtA recognizes LPXTG near the C-terminus of a target protein. The Cys184 of SrtA performs a nucleophilic attack at the peptide bond between T and G in LPXTG, resulting in a thioester intermediate with the carboxyl group of the C-terminal T linked to Cys184. This reactive intermediate reacts with the cross-bridge N-terminus of a cell-wall proteoglycan to anchor the target protein to the cell-wall peptidoglycan. SrtA accepts various peptide/protein substrates, so long as they bear the sorting signal LPXTG, and a range of amino nucleophiles
Names used: SrtA

Weiner, E.M.; Robson, S.A.; Marohn, M.; Clubb, R.T. The sortase A enzyme that attaches proteins to the cell wall of Bacillus anthracis contains an unusual active site architecture (2010), J. Biol. Chem., 285, 23433-23443.
Organisms: Bacillus anthracis
Substrates and products: SrtA recognizes the LPXTG-sorting signal through a lock-in-key mechanism; o-aminobenzoyl-LPETG-2,4-dinitrophenyl + H2O -> o-aminobenzoyl-LPETG + 2,4-dinitrophenol
KM: 0.035 mM for o-aminobenzoyl-LPETG-2,4-dinitrophenyl (sortase A DELTA64 (residues Asp65Lys210), in 20 mM HEPES, pH 7.5); 0.038 mM for o-aminobenzoyl-LPETG-2,4-dinitrophenyl (sortase A DELTA56 (residues Asp-57-Lys210), in 20 mM HEPES, pH 7.5)
kcat: 0.0000067 s-1 for o-aminobenzoyl-LPETG-2,4-dinitrophenyl (sortase A DELTA56 (residues Asp-57-Lys210), in 20 mM HEPES, pH 7.5); 0.0000083 s-1 for o-aminobenzoyl-LPETG-2,4-dinitrophenyl (sortase A DELTA64 (residues Asp65Lys210), in 20 mM HEPES, pH 7.5)
kcat/KM: 0.000183 mM-1 s-1 for o-aminobenzoyl-LPETG-2,4-dinitrophenyl (sortase A DELTA56 (residues Asp-57-Lys210), in 20 mM HEPES, pH 7.5); 0.000233 mM-1 s-1 for o-aminobenzoyl-LPETG-2,4-dinitrophenyl (sortase A DELTA64 (residues Asp65Lys210), in 20 mM HEPES, pH 7.5)
Function: physiological function (Bacillus anthracis uses the sortase A enzyme to anchor proteins to its cell wall envelope during vegetative growth)
Variants: H126A (inactive)
Cloning: expressed in Escherichia coli BL21(DE3) cells
Purification: Talon His-affinity resin column chromatography and Sephacryl-100 gel filtration
Names used: SrtA

Egan, S.A.; Kurian, D.; Ward, P.N.; Hunt, L.; Leigh, J.A. Identification of sortase A (SrtA) substrates in Streptococcus uberis: evidence for an additional hexapeptide (LPXXXD) sorting motif (2010), J. Proteome Res., 9, 1088-1095.
Organisms: Streptococcus uberis 0140J
Protein: srtA (B9DS55) (ATCC BAA-854/0140J)
Substrates and products: sortase A anchors the following proteins in the cell wall of Streptococcus uberis strain 0140J: putative fructan beta-fructosidase precursor, putative lactoferrin binding protein, putative collagen-like surface anchored protein, putative C5a peptidase precursor, and putative zinc-carboxypeptidase. Alternate cell wall anchoring motifs are either LPXTXD/E or LPXXXD
Names used: SrtA

Lee, Y.J.; Han, Y.R.; Park, W.; Nam, S.H.; Oh, K.B.; Lee, H.S. Synthetic analogs of indole-containing natural products as inhibitors of sortase A and isocitrate lyase (2010), Bioorg. Med. Chem. Lett., 20, 6882-6885.
Organisms: Staphylococcus aureus
Inhibitors (-): (2-methyl-1H-indol-3-yl)(oxo)acetic acid; (6-hydroxy-1H-indol-3-yl)(oxo)acetic acid; (6-methoxy-1H-indol-3-yl)(oxo)acetic acid; 1,2-bis(5-hydroxy-1H-indol-3-yl)ethane-1,2-dione; 1-(3-methoxyphenyl)-2,3,4,9-tetrahydro-1H-beta-carboline; 1-(4-methoxyphenyl)-2,3,4,9-tetrahydro-1H-beta-carboline; 1-(naphthalen-2-yl)-2,3,4,9-tetrahydro-1H-beta-carboline; 1-pentyl-2,3,4,9-tetrahydro-1H-beta-carboline; 1-phenyl-2,3,4,9-tetrahydro-1H-beta-carbolin-7-ol; 1-phenyl-2,3,4,9-tetrahydro-1H-beta-carboline; 1-phenyl-4,9-dihydro-3H-beta-carboline; 1H-indol-3-yl(oxo)acetic acid; 2,3,4,9-tetrahydro-1H-beta-carboline-1-carboxylic acid; 2-(1H-indol-3-yl)-2-oxo-N-phenylacetamide; 2-(2-methyl-1H-indol-3-yl)-2-oxo-N-phenylacetamide; 2-(6-hydroxy-1H-indol-3-yl)-2-oxo-N-phenylacetamide; 2-(6-methoxy-1H-indol-3-yl)-2-oxo-N-phenylacetamide; 2-hydroxy-1-(5-hydroxy-1H-indol-3-yl)ethanone; 3-(2-aminoethyl)-1H-indol-5-ol; 5-hydroxy-1H-indole-3-carbaldehyde; 6-hydroxy-2,3,4,9-tetrahydro-1H-beta-carbolin-1-one; 6-hydroxydihydro-beta-carboline; 7-hydroxy-2,3,4,9-tetrahydro-1H-beta-carboline-1-carboxylic acid; 7-methoxy-1-pentyl-2,3,4,9-tetrahydro-1H-beta-carboline; 7-methoxy-1-phenyl-2,3,4,9-tetrahydro-1H-beta-carboline; 7-methoxy-1-phenyl-4,9-dihydro-3H-beta-carboline; 7-methoxy-2,3,4,9-tetrahydro-1H-beta-carboline-1-carboxylic acid; methyl 5-hydroxy-1H-indole-3-carboxylate; not inhibited by 3-nitropropionate; p-hydroxymercuribenzoic acid
IC50: 0.0106 mM for 1-phenyl-2,3,4,9-tetrahydro-1H-beta-carbolin-7-ol (pH and temperature not specified in the publication); 0.0115 mM for 7-methoxy-1-phenyl-2,3,4,9-tetrahydro-1H-beta-carboline (pH and temperature not specified in the publication); 0.025 mM for 7-methoxy-1-phenyl-4,9-dihydro-3H-beta-carboline (pH and temperature not specified in the publication); 0.042 mM for p-hydroxymercuribenzoic acid (pH and temperature not specified in the publication); 0.061 mM for 2-(2-methyl-1H-indol-3-yl)-2-oxo-N-phenylacetamide (pH and temperature not specified in the publication); 0.067 mM for 6-hydroxydihydro-beta-carboline (pH and temperature not specified in the publication); 0.069 mM for 1H-indol-3-yl(oxo)acetic acid (pH and temperature not specified in the publication); 0.097 mM for 1-phenyl-4,9-dihydro-3H-beta-carboline (pH and temperature not specified in the publication); 0.133 mM for (2-methyl-1H-indol-3-yl)(oxo)acetic acid (pH and temperature not specified in the publication); 0.174 mM for 2-(1H-indol-3-yl)-2-oxo-N-phenylacetamide (pH and temperature not specified in the publication)
Names used: SrtA

Dieye, Y.; Oxaran, V.; Ledue-Clier, F.; Alkhalaf, W.; Buist, G.; Juillard, V.; Lee, C.W.; Piard, J.C. Functionality of sortase A in Lactococcus lactis (2010), Appl. Environ. Microbiol., 76, 7332-7337.
Organisms: Lactococcus lactis, Lactococcus lactis IL1403
Substrates and products: PrtP protein + H2O -> ? [Lactococcus lactis, Lactococcus lactis IL1403]; YbeF protein + H2O -> ? [Lactococcus lactis, Lactococcus lactis IL1403]; YhgE protein + H2O -> ? [Lactococcus lactis, Lactococcus lactis IL1403]; YndF protein + H2O -> ? [Lactococcus lactis, Lactococcus lactis IL1403]; YwfG protein + H2O -> ? [Lactococcus lactis, Lactococcus lactis IL1403]
Function: physiological function (the enzyme is responsible for the cell wall anchoring of LPXTG-containing proteins) [Lactococcus lactis]
Names used: SrtA [Lactococcus lactis]

Wu, Z.; Guo, X.; Guo, Z. Sortase A-catalyzed peptide cyclization for the synthesis of macrocyclic peptides and glycopeptides (2011), Chem. Commun. (Camb. ), 47, 9218-9220.
Organisms: Staphylococcus aureus
Substrates and products: sortase A mediates either head to tail cyclization or oligomerization and then head to tail cyclization of peptides (e.g. GGVTSAPDTLPKTGGS) and glycopeptides (e.g. MUC1 glycopeptide), depending on the peptide length, to produce 15-mer or higher cyclic peptides and glycopeptides
Names used: SrtA

Bolscher, J.; Oudhoff, M.; Nazmi, K.; Antos, J.; Guimaraes, C.; Spooner, E.; Haney, E.; Garcia Vallejo, J.; Vogel, H.; Vant Hof, W.; Ploegh, H.; Veerman, E. Sortase A as a tool for high-yield histatin cyclization (2011), FASEB J., 25, 2650-2658.
Organisms: Staphylococcus aureus
Substrates and products: Dabcyl-LPETG-EDANS + H2O -> Dabcyl-LPET + Gly-EDANS; sortase A optimal cleavage site is LPETGG; sortase-mediated cyclization of histatin-1 (GG-histatin 1-LPETGG) provides a yield of more than 90%
Cloning: expressed in Escherichia coli BL21(DE3) cells
Purification: Ni2+-HisTrap column chromatography
Names used: SrtA

Piotukh, K.; Geltinger, B.; Heinrich, N.; Gerth, F.; Beyermann, M.; Freund, C.; Schwarzer, D. Directed evolution of sortase A mutants with altered substrate selectivity profiles (2011), J. Am. Chem. Soc., 133, 17536-17539.
Organisms: Staphylococcus aureus
Substrates and products: 5(6)-carboxyfluorescein-6-aminohexanoic acid-LPKTGGRR-NH2 + H2O -> ?
Variants: C184A (catalytically inactive); the F40-sortase mutant loses activity compared to the wild type enzyme and prefers ligation of the FPxTG motif over the native LPxTG sequence. The F40-sortase possesses a remarkable broad selectivity and accepted aromatic amino acids as well as residues with small side chains, including Ala, Asp, Ser, Pro, and Gly, at position 1 of the sorting motif

Dasgupta, S.; Samantaray, S.; Sahal, D.; Roy, R.P. Isopeptide ligation catalyzed by quintessential sortase A: mechanistic cues from cyclic and branched oligomers of indolicidin (2011), J. Biol. Chem., 286, 23996-24006.
Organisms: Staphylococcus aureus
Substrates and products: agmatine + YALPETGK -> (NH2)2-CN-(CH2)4-NH-(CO)-TEPLAY + ? (transpeptidase reaction. The initially formed acyl-enzyme intermediate undergoes a hydrolysis followed by intra-molecular transpeptidation); sortase A also mediates transpeptidation reaction of indolicidin-derived peptides; YALPETGK + H2O -> YALPET + Gly-Lys
KM: 1.18 mM for agmatine (at 37°C, pH not specified in the publication, transpeptidation reaction); 1.59 mM for YALPETGK (at 37°C, pH not specified in the publication)
Function: physiological function (the enzyme catalyzes the covalent anchoring of surface proteins to the cell wall by linking the threonyl carboxylate of the LPXTG recognition motif to the amino group of the pentaglycine cross-bridge of the peptidoglycan)
Cloning: expressed in Escherichia coli BL21(DE3) cells
Purification: Ni-NTA column chromatography
Names used: SrtA

Levary, D.A.; Parthasarathy, R.; Boder, E.T.; Ackerman, M.E. Protein-protein fusion catalyzed by sortase A (2011), PLoS ONE, 6, e18342.
Organisms: Staphylococcus sp.
Substrates and products: A33-LPETG-His6 + H2O -> ? (A33 antigen extracellular domain bearing a His6 tag)
Function: physiological function (sortase A covalently attaches proteins to the bacterial cell wall by cleaving between threonine and glycine at an LPXTG recognition motif)
Subunits: x * 27000, SDS-PAGE
Molecular weight: 27000 Da (x * 27000, SDS-PAGE)
Cloning: expressed in Escherichia coli BL21 cells
Purification: Talon resin column chromatography

Khare, B.; Krishnan, V.; Rajashankar, K.R.; I-Hsiu, H.; Xin, M.; Ton-That, H.; Narayana, S.V. Structural differences between the Streptococcus agalactiae housekeeping and pilus-specific sortases: SrtA and SrtC1 (2011), PLoS ONE, 6, e22995.
Organisms: Streptococcus agalactiae, Streptococcus agalactiae 2603 V/R
Protein: srtA (Q8DZY1) [Streptococcus agalactiae, Streptococcus agalactiae 2603 V/R]
Function: physiological function (sortase A is involved in cell wall anchoring of pilus polymers) [Streptococcus agalactiae]
Names used: SrtA [Streptococcus agalactiae]

Necchi, F.; Nardi-Dei, V.; Biagini, M.; Assfalg, M.; Nuccitelli, A.; Cozzi, R.; Norais, N.; Telford, J.L.; Rinaudo, C.D.; Grandi, G.; Maione, D. Sortase A substrate specificity in GBS pilus 2a cell wall anchoring (2011), PLoS ONE, 6, e25300.
Organisms: Staphylococcus aureus, Staphylococcus aureus 515
Substrates and products: Dabcyl-SFLPKTGM-EDANS + H2O -> ? (the substrate mimicks the LPXTG motif of pilus 2a minor ancillary protein) [Staphylococcus aureus, Staphylococcus aureus 515]; no activity with Dabcyl-KGIIPKTGGK-Edans, Dabcyl-KKVTIPQTGGIGT-Edans and Dabcyl-SFIPKTGM-Edans [Staphylococcus aureus, Staphylococcus aureus 515]; truncated SrtADELTAN40 also catalyzes in vitro transpeptidation reaction [Staphylococcus aureus, Staphylococcus aureus 515]
Subunits: x * 23900, truncated enzyme, calculated from amino acid sequence [Staphylococcus aureus]; x * 25000, truncated enzyme, SDS-PAGE [Staphylococcus aureus]
Molecular weight: 23900 Da (x * 23900, truncated enzyme, calculated from amino acid sequence) [Staphylococcus aureus]; 25000 Da (x * 25000, truncated enzyme, SDS-PAGE) [Staphylococcus aureus]
Cloning: expressed in Escherichia coli BL21(DE3) cells [Staphylococcus aureus]
Purification: HiTrap Chelating HP column chromatography and Superdex 75 gel filtration [Staphylococcus aureus]
Names used: SrtA [Staphylococcus aureus]

Tian, B.; Eriksson, L. Structural changes of Listeria monocytogenes sortase A: A key to understanding the catalytic mechanism (2011), Proteins, 79, 1564-1572.
Organisms: Listeria monocytogenes
Function: physiological function (sortase A catalyzes cell wall anchoring reaction of LPXTG surface proteins)
Names used: SrtA

Zhulenkovs, D.; Jaudzems, K.; Zajakina, A.; Leonchiks, A. Enzymatic activity of circular sortase A under denaturing conditions: an advanced tool for protein ligation (2014), Biochem. Eng. J., 82, 200-209.
Organisms: Staphylococcus aureus, Staphylococcus aureus MSSA476
Substrates and products: Dabcyl-QALPETGEE-Edans + H2O -> Dabcyl-QALPET + GEE-Edans [Staphylococcus aureus, Staphylococcus aureus MSSA476]; GST-LPETG + G-eGFP -> ? (G-eGFP = enhanced green fluorescent protein with a glycine at the N-terminus, protein-protein ligation reaction) [Staphylococcus aureus, Staphylococcus aureus MSSA476]; the enzyme is highly selective and does not require any cofactors for the catalysis of protein ligation, but it is unable to access the recognition site within the highly structured regions of folded substrates. Ligation of purified glutathione-S-transferase and green fluorescence protein by recombinant circular enzyme [Staphylococcus aureus, Staphylococcus aureus MSSA476]
Metals and ions: Ca2+ (required) [Staphylococcus aureus]
KM: 0.013 mM for Dabcyl-QALPETGEE-Edans (pH 7.5, 37°C, recombinant linear truncated mutant LSrtADELTAN59 enzyme) [Staphylococcus aureus]; 0.014 mM for Dabcyl-QALPETGEE-Edans (pH 7.5, 37°C, recombinant circular truncated mutant CSrtADELTAN59 enzyme) [Staphylococcus aureus]
kcat: 125 s-1 for Dabcyl-QALPETGEE-Edans (pH 7.5, 37°C, recombinant linear truncated mutant LSrtADELTAN59 enzyme) [Staphylococcus aureus]; 135 s-1 for Dabcyl-QALPETGEE-Edans (pH 7.5, 37°C, recombinant circular truncated mutant CSrtADELTAN59 enzyme) [Staphylococcus aureus]
kcat/KM: 9615 mM-1 s-1 for Dabcyl-QALPETGEE-Edans (pH 7.5, 37°C, recombinant linear truncated mutant LSrtADELTAN59 enzyme) [Staphylococcus aureus]; 9642 mM-1 s-1 for Dabcyl-QALPETGEE-Edans (pH 7.5, 37°C, recombinant circular truncated mutant CSrtADELTAN59 enzyme) [Staphylococcus aureus]
Function: the structural integrity of circular sortase A and its biochemical characteristics are compared to those of the linear enzyme analog and are similar under native conditions, overview. Circular enzyme is active at concentrations of urea up to 3 M and is capable of efficient catalytic protein-protein coupling, while the linear enzyme is unable to mediate the ligation of substrate proteins under the same conditions [Staphylococcus aureus]
pH optimum: 7.5 (assay at) [Staphylococcus aureus]
Temperature optimum: 37 °C (assay at) [Staphylococcus aureus]
Cloning: recombinant expression of linear truncated enzyme mutant LsrtADELTA59 in Escherichia coli strain BL21(DE3), development of an expression system in Escherichia coli that allows production of circularly closed sortase A truncated mutant CsrtADELTA59, overview. Efficient enzyme cyclization is achieved by Synechocystis sp. PCC6803 intein-mediated post-translational splicing, NMR spectroscopy of 15N-labeled LsrtADELTAN59 and CsrtADELTAN59 [Staphylococcus aureus]
Purification: recombinant mutant and modified enzymes from Escherichia coli by cation and anion exchange chromatography [Staphylococcus aureus]
Application: Staphylococcus aureus sortase A is a transpeptidase that is extensively used in various protein research applications, the enzyme is highly selective and does not require any cofactors for the catalysis of protein ligation and can be produced in high yields [Staphylococcus aureus]

Biswas, T.; Pawale, V.S.; Choudhury, D.; Roy, R.P. Sorting of LPXTG peptides by archetypal sortase A: role of invariant substrate residues in modulating the enzyme dynamics and conformational signature of a productive substrate (2014), Biochemistry, 53, 2515-2524.
Organisms: Staphylococcus aureus
Natural substrates and products: Surface proteins destined for cell wall anchoring contain a LPXTG sequence located in their C-terminus which serves as a substrate recognition motif for SrtA
Function: substrate-induced conformational dynamics in the enzyme, roles of invariant Leu and Pro residues of the substrate in modulating the enzyme dynamics, analysis of the selection process of a catalytically competent substrate, molecular dynamics simulations with noncanonical substrates, overview. The linked conformation due to Pro in LPXTG is obligatory for productive binding but does not per se control the enzyme dynamics. The Leu residue of the substrate appears to play the crucial role of an anchor to the beta6-beta7 loop directing the conformational transition of the enzyme from an open to a closed state subsequent to which the Pro residue facilitates the consummation of binding through predominant engagement of the loop and catalytic motif residues in hydrophobic interactions, molecular dynamics simulations, overview
Variants: the enzyme works as a versatile tool in protein engineering. Surface proteins destined for cell wall anchoring contain a LPXTG sequence located in their C-terminus which serves as a substrate recognition motif for the enzyme
Application: drug development (the enzyme is a bona fide drug target); synthesis (SrtA works as a versatile tool in protein engineering)
Names used: SrtA

Heck, T.; Pham, P.H.; Hammes, F.; Thoeny-Meyer, L.; Richter, M. Continuous monitoring of enzymatic reactions on surfaces by real-time flow cytometry: sortase a catalyzed protein immobilization as a case study (2014), Bioconjug. Chem., 25, 1492-1500.
Organisms: Staphylococcus aureus
Variants: the SrtA variants SrtADELTAN59 and SrtADELTAN25, in which the N-terminal amino acid residues 1-59 and 1-25 of the native enzyme are truncated, perform very differently with regard to the immobilization reaction with green-fluorescent protein (GFPuv) on triglycine-modified polystyrene microbeads by the enzyme. While SrtADELTAN59 efficiently catalyzes the covalent attachment of GFPuv to the surface SrtADELTAN25 is essentially inactive. Besides the length of the N-terminal amino acid extension on the SrtA construct, the position of the His6-tag at either the N- or C-terminus affects the efficiency of enzymatic protein immobilization, overview. Three other mutants of SrtA show rapid initial attachment of the GFPuv target protein to the microbeads, with proceeding reaction time, cleavage of the covalently immobilized target protein from the surface prevails over the coupling reaction
Names used: SrtA

Yang, W.Y.; Won, T.H.; Ahn, C.H.; Lee, S.H.; Yang, H.C.; Shin, J.; Oh, K.B. Streptococcus mutans sortase A inhibitory metabolites from the flowers of Sophora japonica (2015), Bioorg. Med. Chem. Lett., 25, 1394-1397.
Organisms: Streptococcus mutans
Inhibitors (-): 4-hydroxymercuribenzoate; curcumin; isorhamnetin 3-O-beta-D-rutinoside; kaempferol-3-rutinoside; maltol 3-O-(4'-O-p-coumaroyl-6'-O-(3-hydroxy-3-methylglutaroyl))-beta-glucopyranoside; maltol-3-O-(4'-O-cis-p-coumaroyl-6'-O-(3-hydroxy-3-methylglutaroyl))-beta-glucopyranoside; sortase A inhibitory metabolites from the flowers of Sophora japonica, overview
IC50: 0.0586 mM for maltol-3-O-(4'-O-cis-p-coumaroyl-6'-O-(3-hydroxy-3-methylglutaroyl))-beta-glucopyranoside (pH and temperature not specified in the publication); 0.0607 mM for kaempferol-3-rutinoside (pH and temperature not specified in the publication); 0.0621 mM for isorhamnetin 3-O-beta-D-rutinoside (pH and temperature not specified in the publication); 0.0915 mM for curcumin (pH and temperature not specified in the publication); 0.0943 mM for maltol 3-O-(4'-O-p-coumaroyl-6'-O-(3-hydroxy-3-methylglutaroyl))-beta-glucopyranoside (pH and temperature not specified in the publication); 0.1125 mM for 4-hydroxymercuribenzoate (pH and temperature not specified in the publication)

Zhulenkovs, D.; Rudevica, Z.; Jaudzems, K.; Turks, M.; Leonchiks, A. Discovery and structure-activity relationship studies of irreversible benzisothiazolinone-based inhibitors against Staphylococcus aureus sortase A transpeptidase (2014), Bioorg. Med. Chem., 22, 5988-6003.
Organisms: Staphylococcus aureus
Substrates and products: Dabcyl-QALPETGEE-Edans + H2O -> Dabcyl-QALPET + GEE-Edans
Metals and ions: Ca2+ (required)
Inhibitors (-): 1-(3,4-dichlorophenyl)-3-(dimethylamino)propan-1-one; 2-(1-oxoisoindolin-2-yl)acetic acid; 2-(3-oxo-1,2-benzothiazol-2(3H)-yl)-N-(tricyclo[3.3.1.13,7]dec-1-yl)acetamide; 3-(3-oxo-1,2-benzothiazol-2(3H)-yl)propanoic acid; aminoadamantan; methyl 1-aminoadamantan-3-carboxylate; methyl 3-(3-(3-oxobenzo[d]isothiazol-2(3H)-yl)propanamido)adamantane-1-carboxylate; methyl 3-(3-(4-fluoro-3-oxobenzo[d]isothiazol-2(3H)-yl)propanamido)adamantane-1-carboxylate; small molecule library screening, synthesis and analysis of irreversible benzisothiazolinone-based inhibitors of the enzyme, structure-activity relationship, overview. No inhibition by aminoadamantan, methyl 1-aminoadamantan-3-carboxylate, and 2-(1-oxoisoindolin-2-yl)acetic acid. Structure determination of inhibitor 1-SrtA complex using purified recombinant nontagged truncated enzyme mutant variant SrtADELTA59, NMR structure determination and analysis; N'-(2-(3-oxobenzo[d]isothiazol-2(3H)-yl)acetyl)adamantane-1-carbohydrazide; N'-(3-(3-oxobenzo[d]isothiazol-2(3H)-yl)propanoyl)adamantane-1-carbohydrazide; N'-(3-(4-fluoro-3-oxobenzo[d]isothiazol-2(3H)-yl)propanoyl)adamantane-1-carbohydrazide; N-(3,5-dimethyladamantan-1-yl)-3-(3-oxobenzo[d]isothiazol-2(3H)-yl)acetamide; N-(3,5-dimethyladamantan-1-yl)-3-(3-oxobenzo[d]isothiazol-2(3H)-yl)propanamide; N-(3,5-dimethyladamantan-1-yl)-3-(4-fluoro-3-oxobenzo[d]isothiazol-2(3H)-yl)propanamide; N-(3-hydroxy-5,7-dimethyladamantan-1-yl)-2-(3-oxobenzo[d]isothiazol-2(3H)-yl)acetamide; N-(3-hydroxy-5,7-dimethyladamantan-1-yl)-3-(3-oxobenzo[d]isothiazol-2(3H)-yl)propanamide; N-(3-hydroxy-5,7-dimethyladamantan-1-yl)-3-(4-fluoro-3-oxobenzo[d]isothiazol-2(3H)-yl)propanamide; N-(3-hydroxyadamantan-1-yl)-3-(3-oxobenzo[d]isothiazol-2(3H)-yl)propanamide; N-(3-ydroxyadamantan-1-yl)-3-(4-fluoro-3-oxobenzo[d]isothiazol-2(3H)-yl)propanamide; N-(adamantan-1-yl)-3-(4-fluoro-3-oxobenzo[d]isothiazol-2(3H)-yl)propanamide; N-adamantan-1-yl-3-(3-oxobenzo[d]isothiazol-2(3H)-yl)propanamide; phenyl vinyl sulfone
IC50: 0.00339 mM for N'-(3-(4-fluoro-3-oxobenzo[d]isothiazol-2(3H)-yl)propanoyl)adamantane-1-carbohydrazide (pH 7.5, 37°C, recombinant His6-tagged truncated enzyme mutant variant SrtADELTA74); 0.0038 mM for N'-(2-(3-oxobenzo[d]isothiazol-2(3H)-yl)acetyl)adamantane-1-carbohydrazide (pH 7.5, 37°C, recombinant His6-tagged truncated enzyme mutant variant SrtADELTA72); 0.00381 mM for N-adamantan-1-yl-3-(3-oxobenzo[d]isothiazol-2(3H)-yl)propanamide (pH 7.5, 37°C, recombinant His6-tagged truncated enzyme mutant variant SrtADELTA62); 0.00387 mM for N-(3-hydroxy-5,7-dimethyladamantan-1-yl)-2-(3-oxobenzo[d]isothiazol-2(3H)-yl)acetamide (pH 7.5, 37°C, recombinant His6-tagged truncated enzyme mutant variant SrtADELTA61); 0.00396 mM for N-(3-hydroxy-5,7-dimethyladamantan-1-yl)-3-(4-fluoro-3-oxobenzo[d]isothiazol-2(3H)-yl)propanamide (pH 7.5, 37°C, recombinant His6-tagged truncated enzyme mutant variant SrtADELTA69); 0.00401 mM for N-(adamantan-1-yl)-3-(4-fluoro-3-oxobenzo[d]isothiazol-2(3H)-yl)propanamide (pH 7.5, 37°C, recombinant His6-tagged truncated enzyme mutant variant SrtADELTA67); 0.0041 mM for N-(3,5-dimethyladamantan-1-yl)-3-(4-fluoro-3-oxobenzo[d]isothiazol-2(3H)-yl)propanamide (pH 7.5, 37°C, recombinant His6-tagged truncated enzyme mutant variant SrtADELTA68); 0.00422 mM for N'-(3-(3-oxobenzo[d]isothiazol-2(3H)-yl)propanoyl)adamantane-1-carbohydrazide (pH 7.5, 37°C, recombinant His6-tagged truncated enzyme mutant variant SrtADELTA73); 0.00462 mM for N-(3,5-dimethyladamantan-1-yl)-3-(3-oxobenzo[d]isothiazol-2(3H)-yl)propanamide (pH 7.5, 37°C, recombinant His6-tagged truncated enzyme mutant variant SrtADELTA63); 0.00499 mM for N-(3,5-dimethyladamantan-1-yl)-3-(3-oxobenzo[d]isothiazol-2(3H)-yl)acetamide (pH 7.5, 37°C, recombinant His6-tagged truncated enzyme mutant variant SrtADELTA60); 0.00506 mM for methyl 3-(3-(4-fluoro-3-oxobenzo[d]isothiazol-2(3H)-yl)propanamido)adamantane-1-carboxylate (pH 7.5, 37°C, recombinant His6-tagged truncated enzyme mutant variant SrtADELTA71); 0.00508 mM for methyl 3-(3-(3-oxobenzo[d]isothiazol-2(3H)-yl)propanamido)adamantane-1-carboxylate (pH 7.5, 37°C, recombinant His6-tagged truncated enzyme mutant variant SrtADELTA66); 0.00611 mM for 2-(3-oxo-1,2-benzothiazol-2(3H)-yl)-N-(tricyclo[3.3.1.13,7]dec-1-yl)acetamide (pH 7.5, 37°C, recombinant His6-tagged truncated enzyme mutant variant SrtADELTA59); 0.00626 mM for N-(3-ydroxyadamantan-1-yl)-3-(4-fluoro-3-oxobenzo[d]isothiazol-2(3H)-yl)propanamide (pH 7.5, 37°C, recombinant His6-tagged truncated enzyme mutant variant SrtADELTA70); 0.00644 mM for N-(3-hydroxyadamantan-1-yl)-3-(3-oxobenzo[d]isothiazol-2(3H)-yl)propanamide (pH 7.5, 37°C, recombinant His6-tagged truncated enzyme mutant variant SrtADELTA65); 0.00706 mM for N-(3-hydroxy-5,7-dimethyladamantan-1-yl)-3-(3-oxobenzo[d]isothiazol-2(3H)-yl)propanamide (pH 7.5, 37°C, recombinant His6-tagged truncated enzyme mutant variant SrtADELTA64); 0.0128 mM for 3-(3-oxo-1,2-benzothiazol-2(3H)-yl)propanoic acid (pH 7.5, 37°C, recombinant His6-tagged truncated enzyme mutant variant SrtADELTA75); 0.0169 mM for phenyl vinyl sulfone (pH 7.5, 37°C, recombinant His6-tagged truncated enzyme mutant variant SrtADELTA75); 0.736 mM for 1-(3,4-dichlorophenyl)-3-(dimethylamino)propan-1-one (pH 7.5, 37°C, recombinant His6-tagged truncated enzyme mutant variant SrtADELTA75)
Function: physiological function (as a transpeptidase that covalently attaches various virulence factors to the cell surface, this enzyme plays a crucial role in the ability of bacteria to invade the host's tissues and to escape the immune response)
Localisation: cell wall
pH optimum: 7.5 (assay at)
Temperature optimum: 37 °C (assay at)
Cloning: recombinant expression of His6-tagged and of nontagged truncated enzyme mutant variant SrtADELTA59 in Escherichia coli strain BL21(DE3)
Purification: recombinant nontagged truncated enzyme mutant variant SrtADELTA59 from Escherichia coli strain BL21(DE3) by cation and anion exchange chromatography, dialysis, and gel filtration, recombinant His6-tagged truncated enzyme mutant variant SrtADELTA59 from Escherichia coli strain BL21(DE3) by nickel affinity chromatography and gel filtration
Application: drug development (the enzyme is is a promising target for therapies against Gram-positive bacteria, in general, and staphylococci, in particular)
Names used: sortase A transpeptidase